Relations of Homo sapiens LRRC43 in Comparative Toxicogenomics Database, through Pathway Commons
Gene-to-gene relations here were derived automatically, often by joining two papers through a shared chemical. They need not mean that one gene acts on the other.

LRRC43 is affected by CGP 52608 [PMID 28238834]; Licochalcone B [PMID 33647349]; aflatoxin B1 [PMID 27153756, 30157460]; all-trans-retinoic acid [PMID 33167477]; aristolochic acid A [PMID 33212167]; benzo[a]pyrene [PMID 27901495]; lead(0) [PMID 19921347]; sunitinib [PMID 31533062]; valproic acid [PMID 29154799].
LRRC43 is in a complex with RORA.